Reaction: H2O + Ethanolamine phosphate <-> Phosphate + NH3 + Acetaldehyde (SABIO-RK)

Homo sapiens: ethanolamine-phosphate phospho-lyase (EC 4.2.3.2), ETNPPL (Q8TBG4). Source: Molecular identification of hydroxylysine kinase and of ammoniophospholyases acting on 5-phosphohydroxy-L-lysine and phosphoethanolamine (PMID 22241472).
  - H2O + Ethanolamine phosphate => Phosphate + NH3 + Acetaldehyde; tissue brain; cofactor Pyridoxal phosphate; recombinant; 30 °C; concentration(Pyridoxal phosphate) 5e-06 M, concentration(unknown compound) 0.028 mg/ml, Km(Ethanolamine phosphate) 0.00068 ± 8.5e-05 M, Vmax 2.433e-05 ± 1e-06 mol s^-1 g^-1
  - H2O + Ethanolamine phosphate => Phosphate + Acetaldehyde + NH3; tissue brain; cofactor Pyridoxal phosphate; rate law Competitive product inhibition; recombinant; 30 °C; Ki(Phosphate) 0.0012 M, concentration(unknown compound) 0.028 mg/ml, concentration(Pyridoxal phosphate) 5e-06 M
Oryctolagus cuniculus: ethanolamine-phosphate phospho-lyase (EC 4.2.3.2).
  - H2O + Ethanolamine phosphate => Acetaldehyde + NH3 + Phosphate; rate law Michaelis-Menten; pH 7.8, 37 °C; concentration(Ethanolamine phosphate) 0 to 0.0025 M, Km(Ethanolamine phosphate) 0.00061 M, concentration(unknown compound) 2.667e-07 M s^-1, concentration(Pyridoxal phosphate) 0.000162 M
  - Ethanolamine phosphate + H2O => Phosphate + NH3 + Acetaldehyde; rate law Competitive inhibition; pH 7.8, 37 °C; concentration(Pyridoxal phosphate) 0.0162 M, concentration(Phosphate) 0 to 0.02 M, Km(Ethanolamine phosphate) 0.00061 M, Ki(Phosphate) 0.0013 M, concentration(unknown compound) 3.333e-07 M s^-1, concentration(Ethanolamine phosphate) 0.01 M
Oryctolagus cuniculus: ethanolamine-phosphate phospho-lyase (EC 4.2.3.2). Source: The metabolism of O-phosphorylethanolamine in animal tissues. I. O-phosphorylethanolamine phospho-lyase: partial purification and characterization (PMID 5498429).
  - H2O + Ethanolamine phosphate => Acetaldehyde + NH3 + Phosphate; tissue liver; cofactor Pyridoxal phosphate; rate law Michaelis-Menten; pH 7.8, 37 °C; concentration(Ethanolamine phosphate) 0.01 M, concentration(unknown compound) 1e-07 M s^-1, Km(Pyridoxal phosphate) 2.7e-07 M, concentration(Pyridoxal phosphate) 0 to 2.5e-06 M
  - H2O + Ethanolamine phosphate => Phosphate + Acetaldehyde + NH3; tissue liver; inhibited by Ethyl phosphate; cofactor Pyridoxal phosphate; rate law Inhibition; pH 7.8, 37 °C; concentration(Ethyl phosphate) 0 to 0.001 M, concentration(Ethanolamine phosphate) 0.005 M, Ki(Ethyl phosphate) 2.9e-05 M
Rattus norvegicus: ethanolamine-phosphate phospho-lyase (EC 4.2.3.2).
  - Ethanolamine phosphate + H2O => Phosphate + Acetaldehyde + NH3; rate law Michaelis-Menten; pH 7.8, 37 °C; Km(Ethanolamine phosphate) 0.00063 M, concentration(Pyridoxal phosphate) 0.000162 M, concentration(Ethanolamine phosphate) 0 to 0.0025 M